Organism: Homo sapiens

Regulation collected from pathway and interaction resources:
1. Binding partners, no direction known: H3C3 [HINT, HuRI, IntAct; PMID 29568061, 32296183]

Intercellular roles and location: ecm, intracellular, plasma membrane

Target: DNAJC9
Identifier: Q8WXX5
Protein name: DnaJ homolog subfamily C member 9